# 17beta-Hydroxy-4,4-dimethylandrost-5-en-3-one
KEGG compound C15334

Properties
Formula: C21H32O2
Exact mass: 316.2402
Mol weight: 316.48

Cross-references
PubChem: 17396331
NIKKAJI: J2.793.674A
